10-trans-heptadecenoyl-CoA degradation (MFE-dependent, yeast) (MetaCyc pathway; reactions matched in BKMS-react)

1. (3R)-hydroxynonanoyl-CoA + coenzyme A + NAD+ + H2O + dioxygen = 3-hydroxy-heptanoyl-CoA + acetyl-CoA + NADH + hydrogen peroxide + H+
   enzyme: no enzyme assigned
   note: natural substrates
   ids: MetaCyc RXN-14780
2. (3R)-hydroxynonanoyl-CoA = 2-trans-nonenoyl-CoA + H2O
   enzyme: enoyl-CoA hydratase 2 (EC 4.2.1.119) [Homo sapiens HSD17B4; Mus musculus Hsd17b4; Saccharomyces cerevisiae S288C FOX2; Arabidopsis thaliana ECH2]
   note: natural substrates
   ids: MetaCyc RXN-14794
3. 3-hydroxy-heptanoyl-CoA + coenzyme A + NAD+ + H2O + dioxygen = 3-hydroxypentanoyl-CoA + acetyl-CoA + NADH + hydrogen peroxide + H+
   enzyme: no enzyme assigned
   note: natural substrates
   ids: MetaCyc RXN-14781
4. (3R)-hydroxy, 4-trans-undecenoyl-CoA = (2E, 4E)-undeca-2,4-dienoyl-CoA + H2O
   enzyme: enoyl-CoA hydratase 2 (EC 4.2.1.119) [Homo sapiens HSD17B4; Mus musculus Hsd17b4; Saccharomyces cerevisiae S288C FOX2; Arabidopsis thaliana ECH2]
   note: natural substrates
   ids: MetaCyc RXN-14791
5. (3R)-hydroxy, 4-trans-undecenoyl-CoA + NAD+ = 4-trans-3-oxo-undecenoyl-CoA + NADH + H+
   enzyme:  (EC 1.1.1.M19)
   note: natural substrates
   ids: MetaCyc RXN-14792
6. 2-trans-nonenoyl-CoA + acetyl-CoA = 4-trans-3-oxo-undecenoyl-CoA + coenzyme A
   enzyme: acetyl-CoA C-acyltransferase (EC 2.3.1.16) [Homo sapiens HADHB, SCP2, ACAA1, ACAA2; Mus musculus Hadhb, Scp2, Acaa1a, Acaa1b, Acaa2; Saccharomyces cerevisiae S288C POT1; Escherichia coli K-12 fadA, fadI; Arabidopsis thaliana KAT1, PED1, KAT5; Bacillus subtilis subsp. subtilis str. 168 fadA]
   note: natural substrates
   ids: MetaCyc RXN-14793
Gene names in square brackets are Swiss-Prot proteins with that EC number.